EC 3.4.22.56: caspase-3 (BRENDA) (part 6 of 13)
Reaction: strict requirement for an Asp residue at positions P1 and P4. It has a preferred cleavage sequence of Asp-Xaa-Xaa-Asp-/- with a hydrophobic amino-acid residue at P2 and a hydrophilic amino-acid residue at P3, although Val or Ala are also accepted at this position

Inhibitors (-) (continued):
- (4S,7S,10S,13S)-7-(2-carboxyethyl)-4-(carboxymethyl)-13-(cyclobutylcarbonyl)-10-(1-methylethyl)-2,5,8,11-tetraoxo-3,6,9,12-tetraazapentadecan-15-oic acid (non-preferred name, comparison with inhibition of caspase-7); Homo sapiens [Goode 2005]
- (R)-5-[1-(2-methoxymethyl)pyrrolidinylsulfonyl]isatin (IC50: 0.018 mM); Homo sapiens [Lee 2000]
- (R)-5-[1-[2-(anilinomethyl)pyrrolidinyl]sulfonyl]isatin (IC50: 0.0055 mM); Homo sapiens [Lee 2000]
- (S)-(+)-5-[1-[2-(thiophenoxymethyl)pyrrolidinyl]sulfonyl]isatin (IC50: 44 nM); Homo sapiens [Lee 2000]
- (S)-1-((1-(2,3-dihydrobenzo[b][1,4]dioxin-6-yl)-1H-1,2,3-triazol-4-yl)methyl)-5-((2-(methoxymethyl)pyrrolidin-1-yl)sulfonyl)indoline-2,3-dione; Homo sapiens [Jiang 2011]
- (S)-1-(11,11-difluoroundecyl)-5-[1-(2-methoxymethylpyrrolidinyl)sulfonyl]isatin; Homo sapiens [Podichetty 2009]
- (S)-1-(2-fluoroallyl)-5-[1-(2-methoxymethylpyrrolidinyl)sulfonyl]isatin; Homo sapiens [Podichetty 2009]
- (S)-1-(2-fluoroethyl)-5-[1-(2-methoxymethylpyrrolidinyl)sulfonyl]isatin; Homo sapiens [Podichetty 2009]
- (S)-1-(3-chloro-2-hydroxypropyl)-5-[1-(2-methoxymethylpyrrolidinyl)sulfonyl]isatin; Homo sapiens [Podichetty 2009]
- (S)-1-(3-chloropropyl)-5-[1-(2-methoxymethylpyrrolidinyl)sulfonyl]isatin; Homo sapiens [Podichetty 2009]
- (S)-1-(3-fluorobutyl)-5-[1-(2-methoxymethylpyrrolidinyl)sulfonyl]isatin; Homo sapiens [Podichetty 2009]
- (S)-1-(3-fluoropropyl)-5-[1-(2-methoxymethylpyrrolidinyl)sulfonyl]isatin; Homo sapiens [Podichetty 2009]
- (S)-1-(3-hydroxypropyl)-5-[1-(2-methoxymethylpyrrolidinyl)sulfonyl]isatin; Homo sapiens [Podichetty 2009]
- (S)-1-(4-fluorobutyl)-5-[1-(2-methoxymethylpyrrolidinyl)sulfonyl]isatin; Homo sapiens [Podichetty 2009]
- (S)-1-(4-hydroxybutyl)-5-[1-(2-methoxymethylpyrrolidinyl)sulfonyl]isatin; Homo sapiens [Podichetty 2009]
- (S)-1-(4-pyridinylmethyl)-5-[1-[2-(phenoxymethyl)pyrrolidinyl]sulfonal]isatin (IC50: 4.2 nM); Homo sapiens [Lee 2000]
- (S)-1-(carboxymethyl)-5-[1-[2-(phenoxymethyl)pyrrolidinyl]sulfonyl]isatin (IC50: 170 nM); Homo sapiens [Lee 2000]
- (S)-1-(cyclohexylmethyl)-5-[1-[2-(phenoxymethyl)pyrrolidinyl]sulfonal]isatin (IC50: 5.2 nM); Homo sapiens [Lee 2000]
- (S)-1-[(tert-butyloxycarbonyl)methyl]-5-[1-[2-(phenoxymethyl)pyrrolidinyl]sulfonyl]isatin (IC50: 3.1 nM); Homo sapiens [Lee 2000]
- (S)-1-[3-(3-fluoropropoxy)propyl]-5-[1-(2-methoxymethylpyrrolidinyl)sulfonyl]isatin; Homo sapiens [Podichetty 2009]
- (S)-1-[3-(3-hydroxypropoxy)propyl]-5-[1-(2-methoxymethylpyrrolidinyl)sulfonyl]isatin; Homo sapiens [Podichetty 2009]
- (S)-1-[3-[3-(2-fluoroethoxy)propoxy]propyl]-5-[1-(2-methoxymethylpyrrolidinyl)-sulfonyl]isatin; Homo sapiens [Podichetty 2009]
- (S)-1-allyl-5-[1-[2-(phenoxymethyl)pyrrolidinyl]sulfonyl]isatin (IC50: 4.6 nM); Homo sapiens [Lee 2000]
- (S)-1-benzyl-5-[1-[2-(phenoxymethyl)pyrrolidinyl]sulfonyl]isatin (IC50: 2.5 nM); Homo sapiens [Lee 2000]
- (S)-1-butyl-5-[1-(2-methoxymethylpyrrolidinyl)sulfonyl]isatin; Homo sapiens [Podichetty 2009]
- (S)-1-ethyl-5-[1-(2-methoxymethylpyrrolidinyl)sulfonyl]isatin; Homo sapiens [Podichetty 2009]
- (S)-1-methyl-5-[1-(2-methoxymethylpyrrolidinyl)sulfonyl]isatin; Homo sapiens [Podichetty 2009]
- (S)-1-methyl-5-[1-[2-(phenoxymethyl)pyrrolidinyl]sulfonyl]isatin (IC50: 30 nM); Homo sapiens [Lee 2000]
- (S)-1-propyl-5-[1-(2-methoxymethylpyrrolidinyl)sulfonyl]-isatin; Homo sapiens [Podichetty 2009]
- (S)-3,3-difluoro-1-(3-fluoropropyl)-5-[1-(2-methoxymethylpyrrolidinyl)sulfonyl]indolin-2-one; Homo sapiens [Podichetty 2009]
- (S)-3,3-difluoro-1-propyl-5-[1-(2-methoxymethylpyrrolidinyl)sulfonyl]indolin-2-one; Homo sapiens [Podichetty 2009]
- (S)-3,5-bis-trifluoromethylbenzyl-5-[1-(2-methoxymethylpyrrolidinyl)sulfonyl]isatin; Homo sapiens [Podichetty 2009]
- (S)-3-[3-[5-(1-(2-methoxymethylpyrrolidinyl)sulfonyl)-2,3-dioxoindolin-1-yl]propoxy]-propyl methanesulfonate; Homo sapiens [Podichetty 2009]
- (S)-3-[5-[1-(2-methoxymethylpyrrolidinyl)sulfonyl]-2,3-dioxoindolin-1-yl]propanoic acid; Homo sapiens [Podichetty 2009]
- (S)-3-[5-[1-(2-methoxymethylpyrrolidinyl)sulfonyl]-2,3-dioxoindolin-1-yl]propyl methanesulfonate; Homo sapiens [Podichetty 2009]
- (S)-3-[[5-(1-carboxymethyl-2-oxo-ethylcarbamoyl)-pyridin-2-ylmethyl]sulfamoyl]benzoic acid; Homo sapiens [Choong 2002]
- (S)-3-[[6-(benzenesulfonylamino-methyl)pyridine-3-carbonyl]amino]-4-oxo-butyric acid; Homo sapiens [Choong 2002]
- (S)-3-[[6-[(3-acetylsulfamoyl-benzenesulfonylamino)-methyl]pyridine-3-carbonyl]amino]-4-oxo-butyric acid; Homo sapiens [Choong 2002]
- (S)-3-[[6-[(3-methanesulfonyl-benzenesulfonylamino)-methyl]pyridine-3-carbonyl]amino]-4-oxo-butyric acid; Homo sapiens [Choong 2002]
- (S)-3-[[6-[(3-methanesulfonylamino-benzenesulfonylamino)methyl]pyridine-3-carbonyl]amino]-4-oxo-butyric acid; Homo sapiens [Choong 2002]
- (S)-3-[[6-[(3-methanesulfonylaminocarbonyl-benzenesulfonylamino)methyl]-pyridine-3-carbonyl]amino]-4-oxobutyric acid; Homo sapiens [Choong 2002]
- (S)-3-[[6-[(4-hydroxy-benzenesulfonylamino)methyl]-pyridine-3-carbonyl]amino]-4-oxo-butyric acid; Homo sapiens [Choong 2002]
- (S)-3-[[6-[(4-methanesulfonylamino-benzenesulfonylamino)methyl]pyridien-3-carbonyl]amino]-4-oxo-butyric acid; Homo sapiens [Choong 2002]
- (S)-4-[5-[1-(2-methoxymethylpyrrolidinyl)sulfonyl]-2,3-dioxoindolin-1-yl]butyl 4-methyl-benzenesulfonate; Homo sapiens [Podichetty 2009]
- (S)-4-[[4-(hydroxy-3-methyl-benzenesulfonylamino)methyl]thiophene]-2-carboxylic acid [3-(2-chloro-benzylsulfanyl)-1-ethyl-2-oxo-propyl]amide; Homo sapiens [Choong 2002]
- (S)-4-fluorobenzyl-5-[1-(2-methoxymethylpyrrolidinyl)sulfonyl]isatin; Homo sapiens [Podichetty 2009]
- (S)-4-oxo-3-[[6-[[3-(1H-tetrazol-5-yl)benzenesulfonylamino]methyl]pyridine-3-carbonyl]amino]butyric acid; Homo sapiens [Choong 2002]
- (S)-4-oxo-3-[[6-[[3-(5-oxo-4,5-dihydro[1,2,4]oxadiazol-3-yl)benzenesulfonylamino]methyl]pyridien-3-carbonyl]amino]butyric acid; Homo sapiens [Choong 2002]
- (S)-4-trifluoromethylbenzyl-5-[1-(2-methoxymethylpyrrolidinyl)sulfonyl]isatin; Homo sapiens [Podichetty 2009]
- (S)-5-[1-(2-methoxymethyl)pyrrolidinylsulfonyl]isatin (IC50: 120 nM); Homo sapiens [Lee 2000]
- (S)-5-[1-(2-methoxymethylpyrrolidinyl)sulfonyl]-1-(3,3,3-trifluoropropyl)isatin; Homo sapiens [Podichetty 2009]
- (S)-5-[1-(2-methoxymethylpyrrolidinyl)sulfonyl]-1-(3,4,4-trifluorobut-3-enyl)isatin; Homo sapiens [Podichetty 2009]
- (S)-5-[1-(2-methoxymethylpyrrolidinyl)sulfonyl]-1-(4,4,4-trifluorobutyl)isatin; Homo sapiens [Podichetty 2009]
- (S)-5-[1-[(2-methoxycarbonyl)pyrrolidinyl]sulfonyl]isatin (IC50: 170 nM); Homo sapiens [Lee 2000]
- (S)-5-[1-[(2-tert-butoxycarbonyl)pyrrolidinyl]sulfonyl]isatin (IC50: 70 nM); Homo sapiens [Lee 2000]
- (S)-5-[1-[2-(anilinomethyl)pyrrolidinyl]sulfonyl]isatin (IC50: 31 nM); Homo sapiens [Lee 2000]
- (S)-5-[1-[2-(phenoxymethyl)pyrrolidinyl]sulfonyl]isatin (IC50: 44 nM); Homo sapiens [Lee 2000]
- (S)-5-[1-[2-(phenylaminocarbonyl)pyrrolidinyl]sulfonyl]isatin (IC50: 140 nM); Homo sapiens [Lee 2000]
- (S)-5-[1-[[2-(dimethylamino)carbonyl]pyrrolidinyl]sulfonyl]isatin (IC50: 410 nM); Homo sapiens [Lee 2000]
- (S)-5-[[3-(1-carboxymethyl-2-oxo-ethylcarbamoyl)isooxazol-5-ylmethyl]sulfamoyl]-2-hydroxy-benzoic acid; Homo sapiens [Choong 2002]
- (S)-5-[[3-[1-carboxymethyl-3-(2-chloro-benzylsulfanyl)-2-oxo-propylcarbamoyl]isoxazol-5-ylmethyl]sulfamoyl]-2-hydroxy-benzoic acid; Homo sapiens [Choong 2002]
- (S)-5-[[4-(1-carboxymethyl-2-oxo-ethylcarbamoyl)-thiophen-2-ylmethyl]sulfamoyl]-2-hydroxy-benzoic acid; Homo sapiens [Choong 2002]
- (S)-5-[[5-(1-carboxymethyl-2-oxo-ethylcarbamoyl)-4-methyl-thiophen-2-ylmethyl]sulfamoyl]-2-hydroxy-benzoic acid; Homo sapiens [Choong 2002]
- (S)-5-[[5-(1-carboxymethyl-2-oxo-ethylcarbamoyl)-furan-2-ylmethyl]sulfamoyl]-2-hydroxy-benzoic acid; Homo sapiens [Choong 2002]
- (S)-5-[[5-(1-carboxymethyl-2-oxo-ethylcarbamoyl)-pyrazin-2-ylmethyl]sulfamoyl]-2-hydroxy-benzoic acid; Homo sapiens [Choong 2002]
- (S)-5-[[5-(1-carboxymethyl-2-oxo-ethylcarbamoyl)-thiazol-2-ylmethyl]sulfamoyl]-2-hydroxy-benzoic acid; Homo sapiens [Choong 2002]
- (S)-5-[[5-(1-carboxymethyl-2-oxo-ethylcarbamoyl)-thiophen-2-ylmethyl]sulfamoyl]-2-hydroxy-benzoic acid; Homo sapiens [Choong 2002]
- (S)-5-[[5-(1-carboxymethyl-2-oxo-ethylcarbamoyl)-thiophen-3-ylmethyl]sulfamoyl]-2-hydroxy-benzoic acid; Homo sapiens [Choong 2002]
- (S)-5-[[5-(1-carboxymethyl-2-oxo-ethylcarbamoyl)pyridin-2-ylmethyl]sulfamoyl]-2-hydroxy-benzoic acid; Homo sapiens [Choong 2002]
- (S)-5-[[5-(1-carboxymethyl-2-oxo-ethylcarbamoyl)pyrimidin-2-ylmethyl]sulfamoyl]-2-hydroxybenzoic acid; Homo sapiens [Choong 2002]
- (S)-5-[[5-(1-carboxymethyl-3-methylsulfanyl-2-oxo-propylcarbamoyl)pyridin-2-ylmethyl]sulfamoyl]-2-hydroxy-benzoic acid; Homo sapiens [Choong 2002]
- (S)-5-[[5-[1-carboxymethyl-2-oxo-3-(pyridin-3-ylmethylsulfanyl)propylcarbamoyl]thiophen-2-ylmethyl]sulfamoyl]-2-hydroxy-benzoic acid; Homo sapiens [Choong 2002]
- (S)-5-[[5-[1-carboxymethyl-2-oxo-3-(pyridin-4-ylmethylsulfanyl)propylcarbamoyl]thiophen-2-ylmethyl]-sulfamoyl]-2-hydroxy-benzoic acid; Homo sapiens [Choong 2002]
- (S)-5-[[5-[1-carboxymethyl-3-(2-chloro-benzylsulfanyl)-2-oxo-propylcarbamoyl]-4-methyl-thiophen-2-ylmethyl]-sulfamoyl]-2-hydroxy-benzoic acid; Homo sapiens [Choong 2002]
- (S)-5-[[5-[1-carboxymethyl-3-(2-chloro-benzylsulfanyl)-2-oxo-propylcarbamoyl]furan-2-ylmethyl]sulfamoyl]-2-hydroxy-benzoic acid; Homo sapiens [Choong 2002]
- (S)-5-[[5-[1-carboxymethyl-3-(2-chloro-benzylsulfanyl)-2-oxo-propylcarbamoyl]pyrazin-2-ylmethyl]sulfamoyl]-2-hydroxy-benzoic acid; Homo sapiens [Choong 2002]
- (S)-5-[[5-[1-carboxymethyl-3-(2-chloro-benzylsulfanyl)-2-oxo-propylcarbamoyl]pyridin-2-ylmethyl]sulfamoyl]-2-hydroxy-benzoic acid; Homo sapiens [Choong 2002]
- (S)-5-[[5-[1-carboxymethyl-3-(2-chloro-benzylsulfanyl)-2-oxo-propylcarbamoyl]pyrimidin-2-ylmethyl]sulfamoyl]-2-hydroxy-benzoic acid; Homo sapiens [Choong 2002]
- (S)-5-[[5-[1-carboxymethyl-3-(2-chloro-benzylsulfanyl)-2-oxo-propylcarbamoyl]thiazol-2-ylmethyl]sulfamoyl]-2-hydroxy-benzoic acid; Homo sapiens [Choong 2002]
- (S)-5-[[5-[1-carboxymethyl-3-(2-chloro-benzylsulfanyl)-2-oxo-propylcarbamoyl]thiophen-2-ylmethyl]sulfamoyl]-2-hydroxy-benzoic acid; Homo sapiens [Choong 2002]
- (S)-5-[[5-[1-carboxymethyl-3-(2-chloro-benzylsulfanyl)-2-oxo-propylcarbamoyl]thiophen-3-ylmethyl]sulfamoyl]-2-hydroxy-benzoic acid; Homo sapiens [Choong 2002]
- (S)-5-[[5-[1-carboxymethyl-5-(2-chloro-phenyl)-2-oxopentylcarbamoyl]thiophen-2-ylmethyl]sulfamoyl]-2-hydroxy-benzoic acid; Homo sapiens [Choong 2002]
- 1,2-benzisothiazol-3-one; Homo sapiens [Liu 2013]
- 1,2-butanedithiol (60% inhibition); Homo sapiens [Okun 2006]
- 1,4-dihydroxy-2-naphthoic acid; Homo sapiens [Sakai 2008]
- 1-(3-oxo-1,2-benzothiazol-2(3H)-yl)-4-(thiophen-2-yl)butane-1,4-dione; Homo sapiens [Li 2014]
- 1-[[1-(2,3-dihydro-1,4-benzodioxin-6-yl)-1H-1,2,3-triazol-5-yl]methyl]-5-[[(2R)-2-(methoxymethyl)pyrrolidin-1-yl]sulfonyl]-1H-indole-2,3-dione; Homo sapiens [Jiang 2011]
- 1-[[1-(2-fluoroethyl)-1H-1,2,3-triazol-4-yl]methyl]-5-[[(2S)-2-(phenoxymethyl)pyrrolidin-1-yl]sulfonyl]-1H-indole-2,3-dione; Homo sapiens [Jiang 2011]
- 1-[[1-(biphenyl-4-yl)-1H-1,2,3-triazol-4-yl]methyl]-5-[[(2R)-2-(methoxymethyl)pyrrolidin-1-yl]sulfonyl]-1H-indole-2,3-dione; Homo sapiens [Jiang 2011]
- 1-[[1-(biphenyl-4-yl)-1H-1,2,3-triazol-5-yl]methyl]-5-[[(2R)-2-(methoxymethyl)pyrrolidin-1-yl]sulfonyl]-1H-indole-2,3-dione; Homo sapiens [Jiang 2011]
- 1-methyl-5-[[(2S)-2-(phenoxymethyl)pyrrolidin-1-yl]sulfonyl]-1H-indole-2,3-dione; Homo sapiens [Aulabaugh 2007]
- 1-methyl-5-[[(3R)-3-(phenoxymethyl)pyrrolidin-1-yl]sulfonyl]-1H-indole-2,3-dione (i.e. GSK-31, inhibitory effect is greatest in presence of 2-mercaptoethanol and decreases 2fold by substitution of 2-mercaptoethanol with dithiothreitol); Homo sapiens [Okun 2006]
- 1-methyl-5-nitro-1H-indole-2,3-dione; Homo sapiens [Jiang 2011]
- 2,4-dimethyl-8-(morpholin-4-ylsulfonyl)-1H-pyrrolo[3,4-c]quinoline-1,3(2H)-dione (50% inhibition at 0.000044 mM); Homo sapiens [Kravchenko 2005]
- 2-(1,3-dihydro-2-benzofuran-5-ylacetyl)-1,2-benzothiazol-3(2H)-one; Homo sapiens [Li 2014]
- 2-(2,6-dihydroxyphenyl)-4-methyl-8-[(2-nitropyrrolidin-1-yl)sulfonyl]-1H-cyclopenta[c]quinoline-1,3(2H)-dione; Homo sapiens [Sharma 2008]
- 2-(2-hydroxyethyl)-4-methyl-8-[(4-methylpiperidin-1-yl)sulfonyl]-1H-pyrrolo[3,4-c]quinoline-1,3(2H)-dione (i.e. CD-001-0011, 50% inhibition at 130 nM, reversible, inhibitory effect is greatest in presence of dithiothreitol and decreases 3-4fold by substitution of dithiothreitol with 2-mercaptoethanol); Homo sapiens [Okun 2006]
- 2-(2-phenylethyl)-1,2-benzothiazol-3(2H)-one; Homo sapiens [Liu 2013]
- 2-(3-oxo-1,2-benzothiazol-2(3H)-yl)-N-[4-(1H-pyrrol-1-yl)phenyl]acetamide; Homo sapiens [Wu 2014]
- 2-(3-oxo-1,2-benzothiazol-2(3H)-yl)-N-[4-(piperidin-1-yl)phenyl]acetamide; Homo sapiens [Wu 2014]
- 2-(3-oxo-1,2-benzothiazol-2(3H)-yl)-N-[4-(pyridin-2-yl)phenyl]acetamide; Homo sapiens [Wu 2014]
- 2-(3-phenylpropanoyl)-1,2-benzothiazol-3(2H)-one; Homo sapiens [Li 2014]
- 2-(4-fluorobenzyl)-1,2-benzothiazol-3(2H)-one; Homo sapiens [Liu 2013]
- 2-(4-methoxybenzyl)-1,2-benzothiazol-3(2H)-one; Homo sapiens [Liu 2013]
- 2-(4-methylphenyl)-1,2-benzothiazol-3(2H)-one; Homo sapiens [Liu 2013]
- 2-(4-phenylbutanoyl)-1,2-benzothiazol-3(2H)-one; Homo sapiens [Li 2014]
- 2-(5-phenylpentanoyl)-1,2-benzothiazol-3(2H)-one; Homo sapiens [Li 2014]
- 2-(biphenyl-4-ylacetyl)-1,2-benzothiazol-3(2H)-one; Homo sapiens [Li 2014]
- 2-(chloroacetyl)-4-methyl-8-[(2-nitropyrrolidin-1-yl)sulfonyl]-1H-cyclopenta[c]quinoline-1,3(2H)-dione; Homo sapiens [Sharma 2008]
- 2-(naphthalen-2-ylacetyl)-1,2-benzothiazol-3(2H)-one; Homo sapiens [Li 2014]
- 2-(phenylacetyl)-1,2-benzothiazol-3(2H)-one; Homo sapiens [Li 2014]
- 2-(prop-2-en-1-yl)-1,2-benzothiazol-3(2H)-one; Homo sapiens [Liu 2013]
- 2-(thiophen-2-ylacetyl)-1,2-benzothiazol-3(2H)-one; Homo sapiens [Li 2014]
- 2-[(2,6-dihydroxyphenyl)amino]-4-methyl-8-[(2-nitropyrrolidin-1-yl)sulfonyl]-1H-cyclopenta[c]quinoline-1,3(2H)-dione; Homo sapiens [Sharma 2008]
- 2-[(2-chlorophenyl)acetyl]-1,2-benzothiazol-3(2H)-one; Homo sapiens [Li 2014]
- 2-[(2-fluorophenyl)acetyl]-1,2-benzothiazol-3(2H)-one; Homo sapiens [Li 2014]
- 2-[(2-hydroxyphenyl)amino]-4-methyl-8-[(2-nitropyrrolidin-1-yl)sulfonyl]-1H-cyclopenta[c]quinoline-1,3(2H)-dione; Homo sapiens [Sharma 2008]
- 2-[(2-methoxyphenyl)acetyl]-1,2-benzothiazol-3(2H)-one; Homo sapiens [Li 2014]
- 2-[(2-methylphenyl)acetyl]-1,2-benzothiazol-3(2H)-one; Homo sapiens [Li 2014]
- 2-[(3,4-dichlorophenyl)acetyl]-1,2-benzothiazol-3(2H)-one; Homo sapiens [Li 2014]
- 2-[(3,5-diamino-4-hydroxyphenyl)amino]-4-methyl-8-[(2-nitropyrrolidin-1-yl)sulfonyl]-1H-cyclopenta[c]quinoline-1,3(2H)-dione; Homo sapiens [Sharma 2008]
- 2-[(3-chlorophenyl)acetyl]-1,2-benzothiazol-3(2H)-one; Homo sapiens [Li 2014]
- 2-[(3-fluorophenyl)acetyl]-1,2-benzothiazol-3(2H)-one; Homo sapiens [Li 2014]
- 2-[(3-methoxyphenyl)acetyl]-1,2-benzothiazol-3(2H)-one; Homo sapiens [Li 2014]
- 2-[(3-methylphenyl)acetyl]-1,2-benzothiazol-3(2H)-one; Homo sapiens [Li 2014]
- 2-[(4-chlorophenyl)acetyl]-1,2-benzothiazol-3(2H)-one; Homo sapiens [Li 2014]
- 2-[(4-fluorophenyl)acetyl]-1,2-benzothiazol-3(2H)-one; Homo sapiens [Li 2014]
- 2-[(4-hydroxyphenyl)acetyl]-1,2-benzothiazol-3(2H)-one; Homo sapiens [Li 2014]
- 2-[(4-hydroxyphenyl)amino]-4-methyl-8-[(2-nitropyrrolidin-1-yl)sulfonyl]-1H-cyclopenta[c]quinoline-1,3(2H)-dione; Homo sapiens [Sharma 2008]
- 2-[(4-methoxyphenyl)acetyl]-1,2-benzothiazol-3(2H)-one; Homo sapiens [Li 2014]
- 2-[(4-methylphenyl)acetyl]-1,2-benzothiazol-3(2H)-one; Homo sapiens [Li 2014]
- 2-[3-(2-chlorophenyl)propanoyl]-1,2-benzothiazol-3(2H)-one; Homo sapiens [Li 2014]
- 2-[3-(2-fluorophenyl)propanoyl]-1,2-benzothiazol-3(2H)-one; Homo sapiens [Li 2014]
- 2-[3-(2-methoxyphenyl)propanoyl]-1,2-benzothiazol-3(2H)-one; Homo sapiens [Li 2014]
- 2-[3-(3-fluorophenyl)propanoyl]-1,2-benzothiazol-3(2H)-one; Homo sapiens [Li 2014]
- 2-[3-(3-methoxyphenyl)propanoyl]-1,2-benzothiazol-3(2H)-one; Homo sapiens [Li 2014]
- 2-[3-(3-methylphenyl)propanoyl]-1,2-benzothiazol-3(2H)-one; Homo sapiens [Li 2014]
- 2-[3-(4-chlorophenyl)propanoyl]-1,2-benzothiazol-3(2H)-one; Homo sapiens [Li 2014]
- 2-[3-(4-fluorophenyl)propanoyl]-1,2-benzothiazol-3(2H)-one; Homo sapiens [Li 2014]
- 2-[3-(4-methoxyphenyl)propanoyl]-1,2-benzothiazol-3(2H)-one (most potent inhibitor); Homo sapiens [Li 2014]
- 2-[3-(4-methylphenyl)propanoyl]-1,2-benzothiazol-3(2H)-one; Homo sapiens [Li 2014]
- 2-[3-(trifluoromethyl)phenyl]-1,2-benzothiazol-3(2H)-one; Homo sapiens [Liu 2013]
- 2-[4-(4-methoxyphenyl)butanoyl]-1,2-benzothiazol-3(2H)-one; Homo sapiens [Li 2014]
- 2-[4-(4-methylphenyl)butanoyl]-1,2-benzothiazol-3(2H)-one; Homo sapiens [Li 2014]
- 2-[4-(thiophen-2-yl)butanoyl]-1,2-benzothiazol-3(2H)-one; Homo sapiens [Li 2014]
- 2-amino-4-methyl-8-[(2-nitropyrrolidin-1-yl)sulfonyl]-1H-cyclopenta[c]quinoline-1,3(2H)-dione; Homo sapiens [Sharma 2008]
- 2-benzyl-1,2-benzothiazol-3(2H)-one; Homo sapiens [Liu 2013]
- 2-chloro-N-(1,3,4-trioxo-1,2,3,4-tetrahydroisoquinolin-6-yl)acetamide (50% inhibition at 92 nM); Homo sapiens [Chen 2006]
- 2-ethyl-1,2-benzothiazol-3(2H)-one; Homo sapiens [Liu 2013]
- 2-methoxy-N-(1,3,4-trioxo-1,2,3,4-tetrahydroisoquinolin-5-yl)benzamide (50% inhibition at 96 nM); Homo sapiens [Chen 2006]
- 2-methoxy-N-(1,3,4-trioxo-1,2,3,4-tetrahydroisoquinolin-6-yl)benzamide (50% inhibition at 103 nM); Homo sapiens [Chen 2006]
- 2-methyl-1,2-benzothiazol-3(2H)-one; Homo sapiens [Liu 2013]
- 2-nitro-N-(1,3,4-trioxo-1,2,3,4-tetrahydroisoquinolin-6-yl)benzamide (50% inhibition at 62 nM); Homo sapiens [Chen 2006]
- 2-phenyl-1,2-benzothiazol-3(2H)-one; Homo sapiens [Liu 2013]
- 3,3-dimethyl-8-[[(2S)-2-(phenoxymethyl)pyrrolidin-1-yl]sulfonyl]-3,4-dihydropyrimido[1,2-a]indol-10(2H)-one; Homo sapiens [Aulabaugh 2007]
- 3-({2-[5-tert-butyl-3-{[(4-methyl-1,2,5-oxadiazol-3-yl)methyl]amino}-2-oxopyrazin-1(2H)-yl]butanoyl}amino)-5-[methyl(pentyl)amino]-4-oxopentanoic acid (a chemical and reversible caspase-3 inhibitor, M867 reduces clonogenic survival in H460 lung cancer cells); Homo sapiens [Kim 2008]
- 3-({2-[5-tert-butyl-3-{[(4-methyl-1,2,5-oxadiazol-3-yl)methyl]amino}-2-oxopyrazin-1(2H)-yl]butanoyl}amino)-5-[methyl(pentyl)amino]-4-oxopentanoic acid (a chemical and reversible caspase-3 inhibitor, M867 with ionizing radiation in an in vivo mouse hind limb lung cancer model is well tolerated, and produces a significant tumor growth delay compared to radiation alone); Mus musculus [Kim 2008]
- 3-[[(2-methyl-1H-indol-1-yl)acetyl]amino]-4-oxo-5-(2,3,5,6-tetrafluorophenoxy)pentanoic acid; Homo sapiens [Samiulla 2012]
- 3-[[(5-bromo-1H-indol-1-yl)acetyl]amino]-4-oxo-5-(2,3,5,6-tetrafluorophenoxy)pentanoic acid; Homo sapiens [Samiulla 2012]
- 3-[[(5-bromo-1H-indol-1-yl)acetyl]amino]-5-(2,6-difluorophenoxy)-4-oxopentanoic acid; Homo sapiens [Samiulla 2012]
- 3-[[(5-bromo-1H-indol-1-yl)acetyl]amino]-5-fluoro-4-oxopentanoic acid; Homo sapiens [Samiulla 2012]
- 3-[[(5-chloro-1H-indol-1-yl)acetyl]amino]-4-oxo-5-(2,3,5,6-tetrafluorophenoxy)pentanoic acid; Homo sapiens [Samiulla 2012]
- 3-[[(5-chloro-1H-indol-1-yl)acetyl]amino]-5-(2,6-difluorophenoxy)-4-oxopentanoic acid; Homo sapiens [Samiulla 2012]
- 3-[[(5-chloro-1H-indol-1-yl)acetyl]amino]-5-fluoro-4-oxopentanoic acid; Homo sapiens [Samiulla 2012]
- 3-[[(5-fluoro-1H-indol-1-yl)acetyl]amino]-4-oxo-5-(2,3,5,6-tetrafluorophenoxy)pentanoic acid; Homo sapiens [Samiulla 2012]
- 3-[[(5-methoxy-1H-indol-1-yl)acetyl]amino]-4-oxo-5-(2,3,5,6-tetrafluorophenoxy)pentanoic acid; Homo sapiens [Samiulla 2012]
- 3-chloro-N-(1,3,4-trioxo-1,2,3,4-tetrahydroisoquinolin-6-yl)propanamide (50% inhibition at 83 nM, comparison with inhibitory effect on caspase-2, caspase-6, caspase-7, caspase-8, papain, proteasome, trypsin and thrombin); Homo sapiens [Chen 2006]
- 3-hydroxyl-anthranilamide (inhibits caspase-3, the compound is isolated from Streptomyces sp., a mangrove actinomycete, strain 061316); Rattus norvegicus [Chen 2011]
- 3-morpholinosydnonimine (i.e. SIN-1, 1 mM, complete inhibition); Homo sapiens [Mohr 1997]
- 3-nitro-N-(1,3,4-trioxo-1,2,3,4-tetrahydroisoquinolin-5-yl)benzamide (50% inhibition at 53 nM); Homo sapiens [Chen 2006]
- 3-oxo-N-(1-phenylethyl)-1,2-benzothiazole-2(3H)-carboxamide; Homo sapiens [Liu 2013]
- 3-oxo-N-(2-phenylethyl)-1,2-benzothiazole-2(3H)-carboxamide; Homo sapiens [Liu 2013, Wu 2014]
- 3-oxo-N-(3-phenylpropyl)-1,2-benzothiazole-2(3H)-carboxamide; Homo sapiens [Wu 2014]
- 3-oxo-N-[2-(pyridin-2-yl)ethyl]-1,2-benzothiazole-2(3H)-carboxamide; Homo sapiens [Wu 2014]
- 3-oxo-N-[2-(thiophen-2-yl)ethyl]-1,2-benzothiazole-2(3H)-carboxamide; Homo sapiens [Wu 2014]
- 3-oxo-N-[4-(1H-pyrrol-1-yl)phenyl]-1,2-benzothiazole-2(3H)-carboxamide; Homo sapiens [Wu 2014]
- 3-oxo-N-[4-(piperidin-1-yl)phenyl]-1,2-benzothiazole-2(3H)-carboxamide; Homo sapiens [Wu 2014]
- 3-oxo-N-[4-(piperidin-1-ylsulfonyl)phenyl]-1,2-benzothiazole-2(3H)-carboxamide; Homo sapiens [Wu 2014]
- 3-oxo-N-[4-(pyridin-2-yl)phenyl]-1,2-benzothiazole-2(3H)-carboxamide; Homo sapiens [Wu 2014]
- 3-oxo-N-[4-(pyrrolidin-1-yl)phenyl]-1,2-benzothiazole-2(3H)-carboxamide; Homo sapiens [Wu 2014]
- 3-oxo-N-[4-(pyrrolidin-1-ylsulfonyl)phenyl]-1,2-benzothiazole-2(3H)-carboxamide; Homo sapiens [Wu 2014]
- 3-oxo-N-phenyl-1,2-benzothiazole-2(3H)-carboxamide; Homo sapiens [Liu 2013]
- 4-(ethoxycarbonylmethoxy)-1-hydroxy-2-naphthoic acid (CS4566, a caspase-3-specific small molecular inhibitor, binding mode, overview); Homo sapiens [Sakai 2008]
- 4-[4-methyl-8-[(2-nitropyrrolidin-1-yl)sulfonyl]-1,3-dioxo-2,3-dihydro-1H-cyclopenta[c]quinolin-2-yl]benzoic acid; Homo sapiens [Sharma 2008]
- 4-[5-([(3S)-1-[(2,6-dichlorobenzoyl)oxy]-2,5-dioxohexan-3-yl]carbamoyl)-1,3-dioxo-8-(thiophen-2-yl)-5,8-dihydro-1H-[1,2,4]triazolo[1,2-a]pyridazin-2(3H)-yl]butanoic acid; Homo sapiens [Wang 2010a]
- 4-fluoro-N-(1,3,4-trioxo-1,2,3,4-tetrahydroisoquinolin-5-yl)benzamide (50% inhibition at 99 nM); Homo sapiens [Chen 2006]
- 4-methyl-1,3-dioxo-2-(1,3,5-trimethyl-1H-pyrazol-4-yl)-2,3-dihydro-1H-pyrrolo[3,4-c]quinoline-8-carbonitrile (50% inhibition at 0.000016 mM); Homo sapiens [Kravchenko 2005]
- 4-methyl-1,3-dioxo-2-(1,3,5-trimethyl-1H-pyrazol-4-yl)-2,3-dihydro-1H-pyrrolo[3,4-c]quinoline-8-sulfonamide (50% inhibition at 0.000033 mM); Homo sapiens [Kravchenko 2005]
- 4-methyl-1,3-dioxo-2-(1,3,5-trimethyl-1H-pyrazol-4-yl)-2,3-dihydro-1H-pyrrolo[3,4-c]quinoline-8-sulfonic acid (50% inhibition at 0.00009 mM); Homo sapiens [Kravchenko 2005]
- 4-methyl-2-(1-methylethyl)-8-[(2-nitropyrrolidin-1-yl)sulfonyl]-1H-cyclopenta[c]quinoline-1,3(2H)-dione; Homo sapiens [Sharma 2008]
- 4-methyl-8-(morpholin-4-ylsulfonyl)-1H-pyrrolo[3,4-c]quinoline-1,3(2H)-dione (50% inhibition at 0.00021 mM); Homo sapiens [Kravchenko 2005]
- 4-methyl-8-(morpholin-4-ylsulfonyl)-2-(1,3,5-trimethyl-1H-pyrazol-4-yl)-1H-pyrrolo[3,4-c]quinoline-1,3(2H)-dione (50% inhibition at 0.000004 mM); Homo sapiens [Kravchenko 2005]
- 4-methyl-8-[(2-nitropyrrolidin-1-yl)sulfonyl]-2-(1,3-thiazol-2-yl)-1H-cyclopenta[c]quinoline-1,3(2H)-dione; Homo sapiens [Sharma 2008]
- 4-methyl-8-[(2-nitropyrrolidin-1-yl)sulfonyl]-2-(2,4,6-trihydroxyphenyl)-1H-cyclopenta[c]quinoline-1,3(2H)-dione; Homo sapiens [Sharma 2008]
- 4-methyl-8-[(2-nitropyrrolidin-1-yl)sulfonyl]-2-(phenylamino)-1H-cyclopenta[c]quinoline-1,3(2H)-dione; Homo sapiens [Sharma 2008]
- 4-methyl-8-[(2-nitropyrrolidin-1-yl)sulfonyl]-2-[(2,4,6-trihydroxyphenyl)amino]-1H-cyclopenta[c]quinoline-1,3(2H)-dione; Homo sapiens [Sharma 2008]
- 4-methyl-8-[[(2R)-2-phenoxypyrrolidin-1-yl]sulfonyl]-2-(1,3,5-trimethyl-1H-pyrazol-4-yl)-1H-pyrrolo[3,4-c]quinoline-1,3(2H)-dione (50% inhibition at 0.000055 mM); Homo sapiens [Kravchenko 2005]
- 4-nitro-N-(1,3,4-trioxo-1,2,3,4-tetrahydroisoquinolin-6-yl)benzamide (50% inhibition at 54 nM); Homo sapiens [Chen 2006]
- 4-oxo-4-[(1,3,4-trioxo-1,2,3,4-tetrahydroisoquinolin-6-yl)amino]butanoic acid (50% inhibition at 68 nM, comparison with inhibitory effect on caspase-2, caspase-6, caspase-7, caspase-8, papain, proteasome, trypsin and thrombin); Homo sapiens [Chen 2006]
- 4-oxo-4-piperidin-1-yl-N-(1,3,4-trioxo-1,2,3,4-tetrahydroisoquinolin-6-yl)butanamide (50% inhibition at 25 nM, comparison with inhibitory effect on caspase-2, caspase-6, caspase-7, caspase-8, papain, proteasome, trypsin and thrombin); Homo sapiens [Chen 2006]
- 5-(2,6-difluorophenoxy)-3-[[(2-methyl-1H-indol-1-yl)acetyl]amino]-4-oxopentanoic acid; Homo sapiens [Samiulla 2012]
- 5-(2,6-difluorophenoxy)-3-[[(5-fluoro-1H-indol-1-yl)acetyl]amino]-4-oxopentanoic acid; Homo sapiens [Samiulla 2012]
- 5-(2,6-difluorophenoxy)-3-[[(5-methoxy-1H-indol-1-yl)acetyl]amino]-4-oxopentanoic acid; Homo sapiens [Samiulla 2012]
- 5-([(2R)-2-[(2,4-difluorophenoxy)methyl]pyrrolidin-1-yl]sulfonyl)-1-[[1-(2-fluoroethyl)-1H-1,2,3-triazol-4-yl]methyl]-1H-indole-2,3-dione; Homo sapiens [Jiang 2011]
- 5-([(2S)-2-[(pyridin-3-yloxy)methyl]pyrrolidin-1-yl]sulfonyl)-1H-indole-2,3-dione; Homo sapiens [Aulabaugh 2007]
- 5-[1-(azetidinyl)sulfonyl]isatin (IC50: 170 nM); Homo sapiens [Lee 2000]
- 5-[1-(hexamethyleneimino)sulfonyl]isatin (IC50: 0.0019 mM); Homo sapiens [Lee 2000]
- 5-[1-(piperidinyl)sulfonyl]isatin (IC50: 0.0022 mM); Homo sapiens [Lee 2000]
- 5-[1-(pyrrolidinyl)sulfonyl]isatin (IC50: 0.0028 mM); Homo sapiens [Lee 2000]
- 5-[[(2R)-2-(methoxymethyl)pyrrolidin-1-yl]sulfonyl]-1-([1-[4-(trifluoromethyl)phenyl]-1H-1,2,3-triazol-4-yl]methyl)-1H-indole-2,3-dione; Homo sapiens [Jiang 2011]
- 5-[[(2R)-2-(methoxymethyl)pyrrolidin-1-yl]sulfonyl]-1-([1-[4-(trifluoromethyl)phenyl]-1H-1,2,3-triazol-5-yl]methyl)-1H-indole-2,3-dione; Homo sapiens [Jiang 2011]
- 5-[[(2R)-2-(methoxymethyl)pyrrolidin-1-yl]sulfonyl]-1-[(1-phenoxy-1H-1,2,3-triazol-4-yl)methyl]-1H-indole-2,3-dione; Homo sapiens [Jiang 2011]
- 5-[[(2R)-2-(methoxymethyl)pyrrolidin-1-yl]sulfonyl]-1-[(1-phenoxy-1H-1,2,3-triazol-5-yl)methyl]-1H-indole-2,3-dione; Homo sapiens [Jiang 2011]
- 5-[[(2R)-2-(methoxymethyl)pyrrolidin-1-yl]sulfonyl]-1-[(1-phenyl-1H-1,2,3-triazol-4-yl)methyl]-1H-indole-2,3-dione; Homo sapiens [Jiang 2011]
- 5-[[(2R)-2-(methoxymethyl)pyrrolidin-1-yl]sulfonyl]-1-[(1-phenyl-1H-1,2,3-triazol-5-yl)methyl]-1H-indole-2,3-dione; Homo sapiens [Jiang 2011]
- 5-[[(2R)-2-(methoxymethyl)pyrrolidin-1-yl]sulfonyl]-1-[2-(1-phenyl-1H-1,2,3-triazol-4-yl)ethyl]-1H-indole-2,3-dione; Homo sapiens [Jiang 2011]
- 5-[[(2R)-2-(methoxymethyl)pyrrolidin-1-yl]sulfonyl]-1-[2-(1-phenyl-1H-1,2,3-triazol-5-yl)ethyl]-1H-indole-2,3-dione; Homo sapiens [Jiang 2011]
- 5-[[(2R)-2-(methoxymethyl)pyrrolidin-1-yl]sulfonyl]-1-[[1-(4-methoxyphenyl)-1H-1,2,3-triazol-4-yl]methyl]-1H-indole-2,3-dione; Homo sapiens [Jiang 2011]
- 5-[[(2R)-2-(methoxymethyl)pyrrolidin-1-yl]sulfonyl]-1-[[1-(4-methoxyphenyl)-1H-1,2,3-triazol-5-yl]methyl]-1H-indole-2,3-dione; Homo sapiens [Jiang 2011]
- 5-[[(2R)-2-(methoxymethyl)pyrrolidin-1-yl]sulfonyl]-1-[[1-(4-nitrophenyl)-1H-1,2,3-triazol-4-yl]methyl]-1H-indole-2,3-dione; Homo sapiens [Jiang 2011]
- 5-[[(2R)-2-(methoxymethyl)pyrrolidin-1-yl]sulfonyl]-1-[[1-(4-nitrophenyl)-1H-1,2,3-triazol-5-yl]methyl]-1H-indole-2,3-dione; Homo sapiens [Jiang 2011]
- 5-[[(2S)-2-(methoxymethyl)pyrrolidin-1-yl]sulfonyl]-1H-indole-2,3-dione; Homo sapiens [Jiang 2011]
- 5-[[(2S)-2-(phenoxymethyl)pyrrolidin-1-yl]sulfonyl]-1-phenyl-1H-indole-2,3-dione; Homo sapiens [Aulabaugh 2007]
- 5-[[(2S)-2-(phenoxymethyl)pyrrolidin-1-yl]sulfonyl]-1H-indole-2,3-dione; Homo sapiens [Jiang 2011]
- 5-[[5-[1-carboxymethyl-2-(7-methyl-benzoxazol-2-yl)-2-oxo-ethylcarbamoyl]thiophen-2-ylmethyl]sulfamoyl]-2-hydroxy-benzoic acid; Homo sapiens [Choong 2002]
- 5-[[5-[1-carboxymethyl-2-[5-(2,6-dichloro-phenyl)-oxazol-2-yl]-2-oxo-ethylcarbamoyl]thiophen-2-ylmethyl]sulfamoyl]-2-hydroxy-benzoic acid; Homo sapiens [Choong 2002]
- 5-fluoro-3-[[(2-methyl-1H-indol-1-yl)acetyl]amino]-4-oxopentanoic acid; Homo sapiens [Samiulla 2012]
- 5-fluoro-3-[[(5-fluoro-1H-indol-1-yl)acetyl]amino]-4-oxopentanoic acid; Homo sapiens [Samiulla 2012]
- 5-fluoro-3-[[(5-methoxy-1H-indol-1-yl)acetyl]amino]-4-oxopentanoic acid; Homo sapiens [Samiulla 2012]
- 5-oxo-5-[(1,3,4-trioxo-1,2,3,4-tetrahydroisoquinolin-6-yl)amino]pentanoic acid (50% inhibition at 79 nM); Homo sapiens [Chen 2006]
- 6-[[(2S)-2-(methoxymethyl)pyrrolidin-1-yl]sulfonyl]-1H-indole-2,3-dione; Homo sapiens [Podichetty 2009]
- 8-[[(2S)-2-(methoxymethyl)pyrrolidin-1-yl]sulfonyl]-3,3-dimethyl-3,4-dihydropyrimido[1,2-a]indol-10(2H)-one; Homo sapiens [Aulabaugh 2007]
- 8-hydroxyl-2,4-dioxoquinazoline (inhibits caspase-3, the compound is isolated from Streptomyces sp., a mangrove actinomycete, strain 061316); Rattus norvegicus [Chen 2011]
- [4-methyl-8-[(2-nitropyrrolidin-1-yl)sulfonyl]-1,3-dioxo-2,3-dihydro-1H-cyclopenta[c]quinolin-2-yl](oxo)acetyl chloride; Homo sapiens [Sharma 2008]
- Ac-Asp-Glu-Val-Asp-H (the molecule can be truncated to Z-tLeu-Asp-H retaining nanomolar inhibitory activity in vitro and displaying action in whole cells, overview); Homo sapiens [Colantonio 2008]
- Ac-CV3-KE; Homo sapiens [Vickers 2013]
- Ac-DEVD-7-amido-4-methylcoumarin (a caspase-3 inhibitor); Homo sapiens [Azuma 2009]
- Ac-DEVD-CHO; Homo sapiens [Fang 2009]
- Ac-DEVD-CHO (a caspase-3 inhibitor); Homo sapiens [Frydrych 2008]
- Ac-DMQD-CHO; Homo sapiens [Fang 2009, Coiras 2008]
- Ac-DNLD-CHO (from rational computational design, the inhibitor is specific due to the specific interaction of the NLD moiety with the active site of caspase-3, docking mode and site-directed mutagenesis analysis. In the active site of caspase-3, Asn in Ac-DNLDCHO specifically interacts with Ser209 in the S3 subsite, and Leu tightly interacts with the hydrophobic S2 subsite, overview); Homo sapiens [Sakai 2008]
- Ac-DQMD-CHO; Homo sapiens [Fang 2009]
- Ac-DQVD-aldehyde; Homo sapiens [Sandhu 2017]
- Ac-DW3-KE; Homo sapiens [Vickers 2013]
- Ac-F-D-beta-hLeu-hLeu-D-KE; Homo sapiens [Vickers 2013]
- Ac-IEPD-CHO (a reversible aldehyde caspase-3 inhibitor, bound in extended conformation in the S1-S4 substrate binding sites of caspase-3, binding structure with hydrogen bond and ionic interactions, overview); Homo sapiens [Fang 2009]
- Ac-WEHD-CHO (a reversible aldehyde caspase-3 inhibitor, bound in extended conformation in the S1-S4 substrate binding sites of caspase-3, binding structure with hydrogen bond and ionic interactions, overview); Homo sapiens [Fang 2009]
- Ac-YVAD-CHO (a reversible aldehyde caspase-3 inhibitor, bound in extended conformation in the S1-S4 substrate binding sites of caspase-3, binding structure with hydrogen bond and ionic interactions, overview); Homo sapiens [Fang 2009]
- acetyl-AEVD-aldehyde; Homo sapiens [Garcia-Calvo 1998]
- acetyl-Ala-Pro-Nle-Asp-aldehyde; Homo sapiens [Kisselev 2003]

References:
[Garcia-Calvo 1998] Garcia-Calvo, M.; Peterson, E.P.; Leiting, B.; Ruel, R.; Nicholson, D.W.; Thornberry, N.A. Inhibition of human caspases by peptide-based and macromolecular inhibitors (1998), J. Biol. Chem., 273, 32608-32613.
[Lee 2000] Lee, D.; Long, S.A.; Adams, J.L.; Chan, G.; et al. Potent and selective nonpeptide inhibitors of caspases 3 and 7 inhibit apoptosis and maintain cell functionality (2000), J. Biol. Chem., 275, 16007-16014.
[Mohr 1997] Mohr, S.; Zech, B.; Lapetina, E.G.; Brune, B. Inhibition of caspase-3 by S-nitrosation and oxidation caused by nitric oxide (1997), Biochem. Biophys. Res. Commun., 238, 387-391.
[Choong 2002] Choong, I.C.; Lew, W.; Lee, D.; Pham, P.; Burdett, M.T.; Lam, J.W.; Wiesmann, C.; Luong, T.N.; Fahr, B.; DeLano, W.L.; McDowell, R.S.; Allen, D.A.; Erlanson, D.A.; Gordon, E.M.; O'Brien, T. Identification of potent and selective small-molecule inhibitors of caspase-3 through the use of extended tethering and structure-based drug design (2002), J. Med. Chem., 45, 5005-5022.
[Kisselev 2003] Kisselev, A.F.; Garcia-Calvo, M.; Overkleeft, H.S.; Peterson, E.; Pennington, M.W.; Ploegh, H.L.; Thornberry, N.A.; Goldberg, A.L. the caspase-like sites of proteasomes, their substrate specificity, new inhibitors and substrates, and allosteric interactions with the trypsin-like sites (2003), J. Biol. Chem., 278, 35869-35877.
[Kravchenko 2005] Kravchenko, D.V.; Kysil, V.M.; Tkachenko, S.E.; Maliarchouk, S.; Okun, I.M.; Ivachtchenko, A.V. Pyrrolo[3,4-c]quinoline-1,3-diones as potent caspase-3 inhibitors. Synthesis and SAR of 2-substituted 4-methyl-8-(morpholine-4-sulfonyl)-pyrrolo[3,4-c]quinoline-1,3-diones (2005), Eur. J. Med. Chem., 40, 1377-1383.
[Okun 2006] Okun, I.; Malarchuk, S.; Dubrovskaya, E.; Khvat, A.; Tkachenko, S.; Kysil, V.; Ilyin, A.; Kravchenko, D.; Prossnitz, E.R.; Sklar, L.; Ivachtchenko, A. Screening for caspase-3 inhibitors: a new class of potent small-molecule inhibitors of caspase-3 (2006), J. Biomol. Screen., 11, 277-285.
[Chen 2006] Chen, Y.H.; Zhang, Y.H.; Zhang, H.J.; Liu, D.Z.; Gu, M.; Li, J.Y.; Wu, F.; Zhu, X.Z.; Li, J.; Nan, F.J. Design, synthesis, and biological evaluation of isoquinoline-1,3,4-trione derivatives as potent caspase-3 inhibitors (2006), J. Med. Chem., 49, 1613-1623.
[Goode 2005] Goode, D.R.; Sharma, A.K.; Hergenrother, P.J. Using peptidic inhibitors to systematically probe the S1 site of caspase-3 and caspase-7 (2005), Org. Lett., 7, 3529-3532.
[Aulabaugh 2007] Aulabaugh, A.; Kapoor, B.; Huang, X.; Dollings, P.; Hum, W.T.; Banker, A.; Wood, A.; Ellestad, G. Biochemical and biophysical characterization of inhibitor binding to caspase-3 reveals induced asymmetry (2007), Biochemistry, 46, 9462-9471.
[Fang 2009] Fang, B.; Fu, G.; Agniswamy, J.; Harrison, R.W.; Weber, I.T. Caspase-3 binds diverse P4 residues in peptides as revealed by crystallography and structural modeling (2009), Apoptosis, 14, 741-752.
[Colantonio 2008] Colantonio, P.; Leboffe, L.; Bolli, A.; Marino, M.; Ascenzi, P.; Luisi, G. Human caspase-3 inhibition by Z-tLeu-Asp-H: tLeu(P2) counterbalances Asp(P4) and Glu(P3) specific inhibitor truncation (2008), Biochem. Biophys. Res. Commun., 377, 757-762.
[Sakai 2008] Sakai, J.; Yoshimori, A.; Nose, Y.; Mizoroki, A.; Okita, N.; Takasawa, R.; Tanuma, S. Structure-based discovery of a novel non-peptidic small molecular inhibitor of caspase-3 (2008), Bioorg. Med. Chem., 16, 4854-4859.
[Podichetty 2009] Podichetty, A.K.; Faust, A.; Kopka, K.; Wagner, S.; Schober, O.; Schaefers, M.; Haufe, G. Fluorinated isatin derivatives. Part 1: synthesis of new N-substituted (S)-5-[1-(2-methoxymethylpyrrolidinyl)sulfonyl]isatins as potent caspase-3 and -7 inhibitors (2009), Bioorg. Med. Chem., 17, 2680-2688.
[Frydrych 2008] Frydrych, I.; Mlejnek, P. Serine protease inhibitors N-alpha-tosyl-L-lysinyl-chloromethylketone (TLCK) and N-tosyl-L-phenylalaninyl-chloromethylketone (TPCK) do not inhibit caspase-3 and caspase-7 processing in cells exposed to pro-apoptotic inducing stimuli (2008), J. Cell. Biochem., 105, 1501-1506.
[Sharma 2008] Sharma, S.; Ravichandran, V.; Jain, P.K.; Mourya, V.K.; Agrawal, R.K. Prediction of caspase-3 inhibitory activity of 1,3-dioxo-4-methyl-2,3-dihydro-1h-pyrrolo[3,4-c] quinolines: QSAR study (2008), J. Enzyme Inhib. Med. Chem., 23, 424-431.
[Azuma 2009] Azuma, H.; Yoshida, Y.; Paul, D.; Shinoda, S.; Tsukube, H.; Nagasaki, T. Cytochrome c-binding "proteo-dendrimers" as new types of apoptosis inhibitors working in HeLa cell systems (2009), Org. Biomol. Chem., 7, 1700-1704.
[Kim 2008] Kim, K.W.; Moretti, L.; Lu, B. M867, a novel selective inhibitor of caspase-3 enhances cell death and extends tumor growth delay in irradiated lung cancer models (2008), PLoS ONE, 3, e2275.
[Coiras 2008] Coiras, M.; Lopez-Huertas, M.R.; Mateos, E.; Alcami, J. Caspase-3-mediated cleavage of p65/RelA results in a carboxy-terminal fragment that inhibits IkappaBalpha and enhances HIV-1 replication in human T lymphocytes (2008), Retrovirology, 5, 109.
[Wang 2010a] Wang, Z.; Watt, W.; Brooks, N.A.; Harris, M.S.; Urban, J.; Boatman, D.; McMillan, M.; Kahn, M.; Heinrikson, R.L.; Finzel, B.C.; Wittwer, A.J.; Blinn, J.; Kamtekar, S.; Tomasselli, A.G. Kinetic and structural characterization of caspase-3 and caspase-8 inhibition by a novel class of irreversible inhibitors (2010), Biochim. Biophys. Acta, 1804, 1817-1831.
[Jiang 2011] Jiang, Y.; Hansen, T.V. Isatin 1,2,3-triazoles as potent inhibitors against caspase-3 (2011), Bioorg. Med. Chem. Lett., 21, 1626-1629.
[Chen 2011] Chen, G.; Gao, H.; Tang, J.; Huang, Y.; Chen, Y.; Wang, Y.; Zhao, H.; Lin, H.; Xie, Q.; Hong, K.; Li, J.; Yao, X. Benzamides and quinazolines from a mangrove actinomycetes Streptomyces sp. (No. 061316) and their inhibiting caspase-3 catalytic activity in vitro (2011), Chem. Pharm. Bull., 59, 447-451.
[Liu 2013] Liu, D.; Tian, Z.; Yan, Z.; Wu, L.; Ma, Y.; Wang, Q.; Liu, W.; Zhou, H.; Yang, C. Design, synthesis and evaluation of 1,2-benzisothiazol-3-one derivatives as potent caspase-3 inhibitors (2013), Bioorg. Med. Chem., 21, 2960-2967.
[Wu 2014] Wu, L.; Lu, M.; Yan, Z.; Tang, X.; Sun, B.; Liu, W.; Zhou, H.; Yang, C. 1,2-benzisothiazol-3-one derivatives as a novel class of small-molecule caspase-3 inhibitors (2014), Bioorg. Med. Chem., 22, 2416-2426.
[Li 2014] Li, Z.; Pan, Y.; Zhong, W.; Zhu, Y.; Zhao, Y.; Li, L.; Liu, W.; Zhou, H.; Yang, C. Synthesis and evaluation of N-acyl-substituted 1,2-benzisothiazol-3-one derivatives as caspase-3 inhibitors (2014), Bioorg. Med. Chem., 22, 6735-6745.
[Vickers 2013] Vickers, C.J.; Gonzalez-Paez, G.E.; Wolan, D.W. Selective detection and inhibition of active caspase-3 in cells with optimized peptides (2013), J. Am. Chem. Soc., 135, 12869-12876.
[Samiulla 2012] Samiulla, D.S.; Naidu, A.; Rao, G.V.; Ramachandra, M. Discovery of indole tetrafluorophenoxymethylketone-based potent novel small molecule inhibitors of caspase-3 (2012), Org. Med. Chem. Lett., 2, 27.
[Sandhu 2017] Sandhu, P.; Naeem, M.M.; Lu, C.; Kumarathasan, P.; Gomes, J.; Basak, A. Ser422 phosphorylation blocks human Tau cleavage by caspase-3 Biochemical implications to Alzheimers Disease (2017), Bioorg. Med. Chem. Lett., 27, 642-652 .